A lipid-related gene of Arabidopsis thaliana (LIPID MAPS Proteome Database).

Disruption Phenotype: Reduced cutin accumulation due to lower cutin biosynthesis. Early flowering in long-day conditions. {ECO:0000269 PubMed:21815977}.
Function: Probable lipid transfer protein (LTP). May improve freezing survival. Seems to control the flowering process and lignin synthesis. Confers resistance to Botrytis cinerea. {ECO:0000269 PubMed:17257167, ECO:0000269 PubMed:17786468, ECO:0000269 PubMed:21815977}.
Induction: Transient accumulation in response to a brief exposures to cold. {ECO:0000269 PubMed:17786468}.
Similarity: Belongs to the plant LTP family. PEARLI1 subfamily. {ECO:0000305}.
Subcellular Location: Secreted, cell wall {ECO:0000250}.
GO process: defense response to fungus (IMP)
GO component: cell wall (IEA); extracellular region (IEA)
Domains: Bifunctional inhibitor/plant lipid transfer protein/seed storage helical domain; Hydrophobic seed protein

The entry described above is AT4G12490, Bifunctional inhibitor/lipid-transfer protein/seed storage 2S albumin superfamily protein (Arabidopsis thaliana).